Mechanism and Function of miRNA in Intervertebral Disc Degeneration
The Mechanism and Function of miRNA in Intervertebral Disc Degeneration. Chenglong Wang, et al. Orthop Surg. 2022 Mar;14(3):463-471. PMC8926997, F7

MiRNA participates in the degeneration of AF through the following three pathways: miRNA regulates the BMP‐Smad pathway to promote the osteogenic differentiation of AF cells; MiRNA participates in AF degeneration through inflammatory signaling pathways regulated by CUL4A and CUL4B; MiRNA participates in the abnormal proliferation, apoptosis, and autophagy via regulating ATg7. Abbreviations: BMP (Bone morphogenetic protein), CUL4A (Cullin4A), ATg7 (Autophagy‐related genes 7).

Text mining of the figure suggests these Homo sapiens genes: CUL4B, CUL4A, ATG7
Text mining of the figure suggests these Mus musculus genes: Cul4b, Cul4a, Atg7
